phytochromobilin biosynthesis

Organisms with evidence: Zea mays, Arabidopsis thaliana
Source: PlantCyc 17.0

Identifier: PWY-7170
Pathway class: Phycobilin Biosynthesis
Linked pathways: heme b -> heme b biosynthesis I (aerobic)
Expected taxonomic range: Viridiplantae
References: PMID 11283349, 16428602, 19860740, 7744741

Summary:
Phytochromes are photoreceptors that respond to red and far-red light in photosynthetic organisms. Phytochromes are dimeric proteins with each monomer covalently attached with a bilin chromophore [PMID 16387836, 20534495]. The plant bilin chromophore (3E)-phytochromobilin is synthesized from heme in the chloroplast. The assembly of phytochrome occurs in the cytoplasm. The committed step in phytochromobilin biosynthesis is catalyzed by heme oxygenase (HO). Although HOs with other regiospecificities were known from bacteria and insects, the Arabidopsis HOs were shown to only produce biliverdin (BV) IXalpha isomer from heme [PMID 19860740]. BV is subsequently reduced in plants to (3Z)- and (3E)-phytochromobilin [PMID 7744741]. It's not clear whether the isomerization of (3Z) to (3E)-phytochromobilin is enzyme catalyzed or spontaneous. Different BV reductases with unique double bond specificities found in different organisms divert BV to distinct end products, such as bilirubin in mammals, phycocyanobilin and phycoerythrobilin in cyanobacteria and red algae, and phytochromobilin in plants and green algae [PMID 11283349].

Reactions in order:
1. protoheme + 3 dioxygen + 6 reduced ferredoxin [iron-sulfur] cluster + 8 H+ => (Z,Z)-biliverdin-IX α + Fe2+ + carbon monoxide + 6 oxidized ferredoxin [iron-sulfur] cluster + 3 H2O (EC 1.14.15.20; RXN-17523)
   no enzyme is linked to this step in the database
2. (Z,Z)-biliverdin-IX α + 2 reduced ferredoxin [iron-sulfur] cluster + 2 H+ => (3Z)-phytochromobilin + 2 oxidized ferredoxin [iron-sulfur] cluster (EC 1.3.7.4; 1.3.7.4-RXN)
   enzyme: phytochromobilin:ferredoxin oxidoreductase [Zea mays], encoded by Zm00001d011876
   enzyme: phytochromobilin:ferredoxin oxidoreductase [Arabidopsis thaliana], encoded by AT3G09150
3. (3Z)-phytochromobilin => (3E)-phytochromobilin (EC 5.2.1; RXN-13968)
   no enzyme is linked to this step in the database

Genes (2): Zm00001d011876, AT3G09150
